Nicotinate and nicotinamide metabolism in an organism that the file does not name
Subsystem of OptFlux repository model iMF721, a genome-scale metabolic model of an organism that the file does not name. It holds 16 reactions and 14 genes.
The model file names no subsystems; reactions are grouped by the subsystem or pathway that their identifiers have in BiGG, VMH, KEGG or MetaCyc, so a group may be only a fragment of its pathway.

1. L-aspartate:NADP+ oxidoreductase (deaminating), EC 1.4.1.21
   NADP + L-Aspartate -> NADPH + 2 H+ + Iminoaspartate  (cytosol)
   Genes: PSHAb0019

2. quinolinate synthase, EC 2.5.1.72
   2 H2O + Phosphate + H+ + Quinolinate <-> Glycerone-phosphate + Iminoaspartate  (cytosol)
   Genes: PSHAa1866

3. L-aspartate:NAD+ oxidoreductase (deaminating), EC 1.4.1.21
   NAD + L-Aspartate -> NADH + 2 H+ + Iminoaspartate  (cytosol)
   Genes: PSHAb0019

4. L-aspartate oxidase, EC 1.4.3.16
   O2 + L-Aspartate -> H2O2 + H+ + Iminoaspartate  (cytosol)
   Genes: PSHAa0725

5. ATP:NAD+ 2'-phosphotransferase, EC 2.7.1.23
   ATP + NAD <-> NADP + ADP  (cytosol)
   Genes: PSHAa1220

6. NADPH:NAD+ oxidoreductase (B-specific), EC 1.6.1.1
   NAD + NADPH <-> NADH + NADP  (cytosol)
   Genes: PSHAa2898

7. NAD+ phosphohydrolase, EC 3.6.1.22, 3.6.1.9
   H2O + NAD <-> AMP + Nicotinamide ribonucleotide  (cytosol)
   Genes: (PSHAa1083) or (PSHAa1926)

8. Nicotinamide ribonucleotide phosphohydrolase, EC 3.1.3.5
   H2O + Nicotinamide ribonucleotide -> Phosphate + H+ + N-Ribosylnicotinamide  (cytosol)
   Genes: (PSHAb0345) or (PSHAa2167)

9. N-Ribosylnicotinamide:orthophosphate ribosyltransferase, EC 2.4.2.1
   Phosphate + N-Ribosylnicotinamide <-> Nicotinamide + Ribose 1-phosphate  (cytosol)
   Genes: PSHAb0082

10. Nicotinate D-ribonucleoside:orthophosphate ribosyltransferase, EC 2.4.2.1
   Phosphate + Nicotinate D-ribonucleoside <-> Niacin + Ribose 1-phosphate  (cytosol)
   Genes: PSHAb0082

11. ATP:nicotinamide-nucleotide adenylyltransferase, EC 2.7.7.1, 2.7.7.18
   ATP + Nicotinamide ribonucleotide <-> NAD + PPi  (cytosol)
   Genes: PSHAa1028

12. ATP:nicotinamide-nucleotide adenylyltransferase, EC 2.7.7.18
   ATP + Nicotinate ribonucleotide -> PPi + Deamido-NAD  (cytosol)
   Genes: PSHAa1028

13. Deamino-NAD+:ammonia ligase (AMP-forming), EC 6.3.1.5, 6.3.5.1
   ATP + NH3 + Deamido-NAD -> NAD + PPi + AMP  (cytosol)
   Genes: PSHAa0075

14. Deamino-NAD+ nucleotidohydrolase, EC 3.6.1.22, 3.6.1.9
   H2O + Deamido-NAD <-> AMP + Nicotinate ribonucleotide  (cytosol)
   Genes: GapFill

15. Nicotinate-nucleotide:pyrophosphate phosphoribosyltransferase, EC 2.4.2.19
   CO2 + PPi + Nicotinate ribonucleotide <-> 2 H+ + PRPP + Quinolinate  (cytosol)
   Genes: PSHAa0386

16. Nicotinate D-ribonucleotide phosphohydrolase, EC 3.1.3.5
   H2O + Nicotinate ribonucleotide <-> Phosphate + H+ + Nicotinate D-ribonucleoside  (cytosol)
   Genes: (PSHAb0345) or (PSHAa2167)